Aromatic Acid Breakdown in Escherichia coli BL21(DE3)
Subsystem of iB21_1397, a genome-scale metabolic model of Escherichia coli BL21(DE3). It holds 8 reactions and 10 genes.

1. Aldehyde dehydrogenase  4 hydroxy 3 nitrophenylacetaldehyde  NAD (4H3NALDD)
   4 Hydroxy 3 Nitro Phenylacetaldehyde + H2O + NAD+ -> 4 Hydroxy 3 Nitro Phenylacetic acid + 2 H+ + NADH  (cytosol)
   Genes: feaB [B21_01370]
   Rhea 35151, 35153; MetaNetX MNXR95002

2. HPA permease (3HOXPACt2pp)
   3 Hydroxyphenylacetic acid [periplasm] + H+ [periplasm] -> 3 Hydroxyphenylacetic acid [cytosol] + H+ [cytosol]
   Genes: hpaX [B21_04190]
   MetaNetX MNXR94898

3. HPA monooxygenase (3HPAOX), EC 1.14.14.9, 1.14.13.3
   3 Hydroxyphenylacetic acid + H+ + NADH + O2 -> 3-4-Dihydroxyphenylacetate + H2O + NAD+  (cytosol)
   Genes: ybl221 [B21_04187] and hpaB [B21_04188]
   KEGG R03299; MetaNetX MNXR94899

4. Phenylacetic acid transport via outer membrane porin (PACt1)
   Phenylacetic acid [extracellular space] <-> Phenylacetic acid [periplasm]
   Genes: phoE [B21_00241] or ompF [B21_00940] or ompN [B21_01360] or ompC
   MetaNetX MNXR102320

5. OPET decarboxylase (OPETDC)
   5-Carboxy-2-oxohept-3-enedioate -> 2-Hydroxyhepta-2-4-dienedioate + CO2  (cytosol)
   Genes: ybl228 [B21_04196]
   MetaNetX MNXR142617

6. 3 Nitrotyramine oxygen oxidoreductase deaminating  flavin containing   periplasm (3NTYROXDApp)
   3 Nitrotyramine + H2O + O2 -> 4 Hydroxy 3 Nitro Phenylacetaldehyde + Hydrogen peroxide + Ammonium  (periplasm)
   Genes: tynA
   Rhea 35107, 35108; MetaNetX MNXR94937

7. Aldehyde dehydrogenase  4 hydroxyphenylacetaldehyde  NAD (4HALDD), EC 1.2.1.53
   4-Hydroxyphenylacetaldehyde + H2O + NAD+ -> 4-Hydroxyphenylacetate + 2 H+ + NADH  (cytosol)
   Genes: feaB [B21_01370]
   MetaNetX MNXR95004

8. Aldehyde dehydrogenase  3 4 dihydroxyphenylacetaldehyde  NAD (34DHALDD), EC 1.2.1.5, 1.2.1.29, 1.2.1.3
   3,4-Dihydroxyphenylacetaldehyde + H2O + NAD+ -> 3-4-Dihydroxyphenylacetate + 2 H+ + NADH  (cytosol)
   Genes: feaB [B21_01370]
   KEGG R03300; MetaNetX MNXR94831

Genes: feaB, hpaX, phoE, ompF, ompN, ompC, ybl221, hpaB, ybl228, tynA